Current and future medical options for tumor control in neuroendocrine tumors
Targeted Systemic Treatment of Neuroendocrine Tumors: Current Options and Future Perspectives. Aura D. Herrera-Martínez, et al. Drugs. 2019;79(1):21-42. PMC6338796, Fig. 2

Current and future medical options for tumor control in neuroendocrine tumors. Current therapeutic options are presented in blue, possible novel therapeutic options are presented in red. SSAs and PRRT: increase apoptosis by activating the protein tyrosine phosphatase SHP1; decrease cell proliferation and survival through the mitogen-activated protein kinase (MAPK) and cyclic adenosine monophosphate (cAMP); and inhibit the signaling of the insulin-like growth factor receptor type 1 (IGFR-1); additionally, PRRT produces DNA double strand breaks induced by β-irradiation, consequently leading to apoptosis. Sunitinib is a multikinase inhibitor that modulates the phosphoinositate-3-kinase/Akt pathway (it blocks the vascular endothelial growth factor receptors (VEGFR) 1-3, the platelet-derived growth factor receptors (PDGFR) α and β, and the epidermal growth factor receptor (EGFR)). Everolimus decreases tumor cell proliferation, metabolism, survival, and angiogenesis through the mammalian target of rapamycin complex-1. The indirect inhibition of mTOR through the phosphoinositate-3-kinase/Akt produced by the SSAs seems to increase sensitivity to mTOR inhibition. Multi-receptor chimeras may bind SSTR and D2R, and may enhance the signaling of the cAMP and JNK pathways; induced SST2R internalization and SST2R/D2R heterodimerisation interference have also been hypothesized. The interaction between some receptors expressed on the surface of cytotoxic T-cells (PD-1, CTLA-4) with ligands expressed on the tumor cells (PDL-1, B7-1/B7-2) downregulates the immune response to tumor cells; novel drugs that target these specific immune checkpoints inhibit this interaction allowing the immune system to maximize an efficient antitumor response. SSAs somatostatin analogs, PRRT peptide receptor radionuclide therapy, IGF-1R insulin-growth factor receptor type 1, VEGFR vascular endothelial growth factor, EGFR epidermal growth factor receptor, PDGFR platelet-derived growth factor receptors, mTOR mammalian Target of Rapamycin, CTL4 cytotoxic T-lymphocyte antigen-4, PDL-1 Programmed death-ligand 1
